Pathway figure: Branched pathway as related to bacterial growth rate
Paper: True and Illusory Benefits of Modeling: Comment on “Genome-Scale Metabolic Network Reconstruction and In Silico Analysis of Hexanoic Acid Producing Megasphaera elsdenii. Microorganisms 2020, 8, 539”. Nicolai S. Panikov. Microorganisms. 2020 Nov;8(11):1742. PMC7694653, F3

Caption: Schematic representation of the branched pathway as related to bacterial growth rate. The orange frame stands for the cell wall separating the intracellular and extracellular variables.
